jag1a (ZFIN:ZDB-GENE-011128-2)
GO-CAM causal activity model. Organism: Danio rerio.

Annotated activities:
- jag1a acts causally upstream of or within thyroid gland development [genetic interaction: PMID 26760175]
- jag1a acts causally upstream of or within Notch signaling pathway [sequence similarity: PMID 15830385]
- jag1a acts causally upstream of or within hematopoietic stem cell differentiation [genetic interaction: PMID 27499523]
Other statements:
- jag1a (located in membrane) [author statement without traceable support: PMID 15830385]